MNXR175516: icosanoyl-CoA synthase

Reaction: eicosanoyl-CoA (MNXM1103962) + 2 NAD(P) (MNXM137) + CO2 (MNXM13) + CoA (MNXM727276) + H2O (WATER) = octadecanoyl-CoA (MNXM1104352) + malonyl-CoA (MNXM1106093) + 2 NAD(P)H (MNXM162231)
Not balanced or not checked.
Compounds:
- eicosanoyl-CoA (MNXM1103962; chebi:57380), C41H70N7O17P3S, charge -4, SMILES CCCCCCCCCCCCCCCCCCCC(=O)SCCNC(=O)CCNC(=O)[C@H](O)C(C)(C)COP(=O)([O-])OP(=O)([O-])OC[C@H]1O[C@@H](N2C=NC3=C2N=CN=C3N)[C@H](O)[C@@H]1OP(=O)([O-])[O-]
- NAD(P) (MNXM137; metacycM:NAD-P-OR-NOP), C21H25N7O14P2*, charge -1, SMILES [*]O[C@@H]1[C@H](O)[C@@H](COP(=O)([O-])OP(=O)([O-])OC[C@H]2O[C@@H]([N+]3=CC=CC(C(N)=O)=C3)[C@H](O)[C@@H]2O)O[C@H]1N1C=NC2=C(N)N=CN=C21
- CO2 (MNXM13; chebi:16526), CO2, charge 0, SMILES O=C=O
- CoA (MNXM727276; chebi:57287), C21H32N7O16P3S, charge -4, SMILES CC(C)(COP(=O)([O-])OP(=O)([O-])OC[C@H]1O[C@@H](N2C=NC3=C2N=CN=C3N)[C@H](O)[C@@H]1OP(=O)([O-])[O-])[C@@H](O)C(=O)NCCC(=O)NCCS
- H2O (WATER; mnx:WATER), H2O, charge 0, SMILES [H]O[H]
- octadecanoyl-CoA (MNXM1104352; chebi:57394), C39H66N7O17P3S, charge -4, SMILES CCCCCCCCCCCCCCCCCC(=O)SCCNC(=O)CCNC(=O)[C@H](O)C(C)(C)COP(=O)([O-])OP(=O)([O-])OC[C@H]1O[C@@H](N2C=NC3=C2N=CN=C3N)[C@H](O)[C@@H]1OP(=O)([O-])[O-]
- malonyl-CoA (MNXM1106093; chebi:57384), C24H33N7O19P3S, charge -5, SMILES CC(C)(COP(=O)([O-])OP(=O)([O-])OC[C@H]1O[C@@H](N2C=NC3=C2N=CN=C3N)[C@H](O)[C@@H]1OP(=O)([O-])[O-])[C@@H](O)C(=O)NCCC(=O)NCCSC(=O)CC(=O)[O-]
- NAD(P)H (MNXM162231; metacycM:NADH-P-OR-NOP), C21H26N7O14P2*, charge -2, SMILES [*]O[C@@H]1[C@H](O)[C@@H](COP(=O)([O-])OP(=O)([O-])OC[C@H]2O[C@@H](N3C=CCC(C(N)=O)=C3)[C@H](O)[C@@H]2O)O[C@H]1N1C=NC2=C1N=CN=C2N
EC numbers: 2.3.1.119 (Transferred entry: 1.1.1.330, 1.3.1.93, 2.3.1.199 and 4.2.1.134)

The same reaction in each source database:
- ModelSEED rxn19921 (icosanoyl-CoA synthase; C18-CoA elongase; ICOSANOYL-COA-SYNTHASE-RXN.c; acyl-CoA elongase; stearoyl-CoA elongase; stearoyl-CoA:malonyl-CoA C-acyltransferase (decarboxylating, oxoacyl- and enoyl-reducing)): 3 H+ + Malonyl-CoA + strcoa + 2 NADH-P-OR-NOP = H2O + CoA + CO2 + Icosanoyl-CoA + 2 NAD-P-OR-NOP
